Possible Homo sapiens genes, matched automatically to the figure's text: EGFR, GRB2, IK

Caption: Na+, K+-ATPase-mediated signal transduction. Na+, K+-ATPase forms a signaling complex composed of multiple structural proteins (ankyrin, caveolin), receptors (IP3R, EGFR), and protein and lipid kinases (Src-kinase, PI3K). Binding of ouabain to an extracellular site on Na+, K+-ATPase leads to conformational changes in the enzyme that modify its interactions with the intracellular proteins. Ouabain binding induces activation of both the PI3K/Akt pathway and the Src/EGFR/Ras/Raf/MEK/ERK kinase cascade. In turn, these events promote PLC-catalyzed production of IP3 and DAG, which activate IP3R in the ER membrane and PKC. IP3R, depicted as the 6-TM structure in the ER membrane, is the Ca2+ channel that will release Ca2+ (yellow hexagon) from the ER to the cytoplasm in response to an increase in IP3. Ankyrin is involved in organizing the Na+, K+-ATPase–IP3R complex. Akt, protein kinase B; DAG, diacylglycerol; EGFR, epi­dermal growth factor receptor; ER, endoplasmic reticulum; ERK, extracellular-signal regulated protein kinase; IP3, inositol 1,4,5-trisphosphate; IP3R, IP3 receptor; NCX, Na,Ca antiporter; PI3K, phosphatidylinositol 3-kinase; PIP2, phosphatidylinositol 4,5-bisphosphate; PIP3, phospha­tidylinositol (3,4,5)-trisphosphate; PKC, protein kinase C; PLC, phospholipase C; ROS, reactive oxygen species. The large red arrows depict caveolin in the flask-shaped caveolae. From reference 3, with permission.
Paper: Brain Na+, K+-ATPase Activity In Aging and Disease. Georgina Rodríguez de Lores Arnaiz, et al. Int J Biomed Sci. 2014 Jun;10(2):85-102. PMC4092085, F2
Pathway figure: Na+, K+-ATPase-mediated signal transduction
